Organism: Homo sapiens

Regulation collected from pathway and interaction resources:
1. PBK (Lymphokine-activated killer T-cell-originated protein kinase) acts on [this gene product] [HPRD, PhosphoPoint, SPIKE; PMID 16169070]
2. Binding partners, no direction known: ADRB1 [HINT, HPRD, InnateDB, LMPID; PMID 15086532, 15452121, 23441177]; ADRB2 [HPRD, InnateDB; PMID 15452121]; AGTR1 [HPRD, InnateDB; PMID 15452121]; C8orf33 [HPRD, SPIKE; PMID 16169070]; CHRM1 [HINT, HPRD, InnateDB, LMPID; PMID 15086532, 15452121, 23441177]; CHRM3 [HPRD, InnateDB; PMID 15452121]; CHRM4 [HPRD, InnateDB; PMID 15452121]; CHRM5 [HPRD, InnateDB; PMID 15452121]; CRIP1 [HPRD, SPIKE; PMID 16169070]; CXCR2 [HPRD, InnateDB; PMID 15452121]; F2R [HPRD, InnateDB; PMID 15452121]; F2RL1 [HPRD, InnateDB; PMID 15452121]; GLYAT [HPRD, SPIKE; PMID 16169070]; HMOX2 [HPRD, SPIKE; PMID 16169070]; LAMTOR5 [HPRD, SPIKE; PMID 16169070]; LRP2 [HPRD, SPIKE; PMID 11274227, 16713569]; MLNR [HPRD, InnateDB; PMID 15452121]; MTF2 [HPRD, SPIKE; PMID 16169070]; OFD1 [HPRD, SPIKE; PMID 16169070]; OPRD1 [HINT, LMPID, Lit-BM-17; PMID 12142540, 15086532, 23441177]; OXTR [HPRD, InnateDB; PMID 15452121]; PFDN1 [HPRD, SPIKE; PMID 16169070]; SNAPIN [HPRD, SPIKE; PMID 16169070]; STMN2 [HPRD, SPIKE; PMID 16169070]; TAC3 [HINT, HPRD, InnateDB, SPIKE; PMID 15452121, 16169070]; TACR1 [HPRD, InnateDB; PMID 15452121]; TACR2 [HPRD, InnateDB; PMID 15452121]; TACR3 [HPRD, InnateDB; PMID 15452121]; TFG [HPRD, SPIKE; PMID 16169070]

Intercellular roles and location: intracellular

Target: GPRASP1
Identifier: Q5JY77
Protein name: G protein-coupled receptor-associated sorting protein 1